Curated chemical-gene interactions, Comparative Toxicogenomics Database
Organism: Oryctolagus cuniculus

Effects on cell and tissue processes:
- the compound results in decreased respiratory electron transport chain, in Kidney Tubules, Proximal, Cells, Cultured, Mitochondria (PMID 25926417)

Compound: Heptachlor (MeSH D006533)
